A lipid-related gene of Macaca mulatta (LIPID MAPS Proteome Database).

GO function: arachidonic acid binding (IEA); enzyme activator activity (IEA)
GO process: cellular response to calcium ion (IEA); leukotriene biosynthetic process (IEA); leukotriene production involved in inflammatory response (IEA); protein homotrimerization (IEA)
GO component: endoplasmic reticulum (IEA); integral component of membrane (IEA); nuclear membrane (IEA)
Domains: 5-lipoxygenase-activating protein; FLAP/GST2/LTC4S, conserved site; Membrane associated eicosanoid/glutathione metabolism-like domain; Membrane-associated, eicosanoid/glutathione metabolism (MAPEG) protein

The entry described above is ALOX5AP, arachidonate 5-lipoxygenase-activating protein (Macaca mulatta).